Complex: 20S proteasome
Species: Homo sapiens
Database: CORUM
Description: The proteasome is an essential component of the ATP-dependent proteolytic pathway in eukaryotic cells and is responsible for the degradation of most cellular proteins (for reviews see PMID:8811196 and PMID:10872471). It contains a barrel-shaped proteolytic core complex (the 20S proteasome), and is capped at one or both ends by regulatory complexes like the 19S complex (PMID:11812135), modulator (PMID:8621709), PA28 (PMID:9325261) and PA28gamma (PMID:9325261). Interferon-gamma (IFN-gamma) alters the peptide-degrading specificity of proteasomes and produces an immunoproteasome responsible for accelerated processing of nonself endogenous antigens by inducing the replacement of subunits Psmb5, Psmb6 and Psmb7 by Psmb8, Psmb9 and Psmb10, respectively.
Functions: proteasome complex; proteasomal protein catabolic process
Drugs: In a study, bortezomib inhibited the chymotrypsin-like activity of 20S proteasomes in HeLa cells significantly (PMID: 19428245). Results indicate that the inhibition of cell growth by bortezomib is mediated by induction of G2/M cell cycle arrest and apoptosis. In a study, it was shown that carfilzomib inhibits the 20S proteasome in ANBL-6 myeloma cells (PMID: 17591945). In vitro studies have demonstrated that ixazomib is a selective, potent, and reversible inhibitor of the 20S proteasome (PMID: 20160034).
Cell line: Erythrocytes
Purification: affinity chromatography technology
Reference: PMID 12376572

Subunits (14):
- PSMA7 (proteasome 20S subunit alpha 7): Proteasome subunit alpha type-7
- PSMB7 (proteasome 20S subunit beta 7): Proteasome subunit beta type-7
- PSMA2 (proteasome 20S subunit alpha 2): Proteasome subunit alpha type-2
- PSMA6 (proteasome 20S subunit alpha 6): Proteasome subunit alpha type-6
- PSMB2 (proteasome 20S subunit beta 2): Proteasome subunit beta type-2
- PSMA5 (proteasome 20S subunit alpha 5): Proteasome subunit alpha type-5
- PSMA4 (proteasome 20S subunit alpha 4): Proteasome subunit alpha type-4
- PSMB5 (proteasome 20S subunit beta 5): Proteasome subunit beta type-5
- PSMB1 (proteasome 20S subunit beta 1): Proteasome subunit beta type-1
- PSMB6 (proteasome 20S subunit beta 6): Proteasome subunit beta type-6
- PSMA1 (proteasome 20S subunit alpha 1): Proteasome subunit alpha type-1
- PSMB3 (proteasome 20S subunit beta 3): Proteasome subunit beta type-3
- PSMB4 (proteasome 20S subunit beta 4): Proteasome subunit beta type-4
- PSMA3 (proteasome 20S subunit alpha 3): Proteasome subunit alpha type-3
